NFKB in lymphoid organogenesis
NF-κB in immunobiology. Matthew S Hayden, et al. Cell Res. 2011 Feb;21(2):223-244. PMC3193440, Figure 2

NF-κB in lymphoid organogenesis. NF-κB regulates key components of a positive feedback loop between hematopoietic and stromal cells. LTα1β2-expressing hematopoietic cells induce production of VCAM-1 through the canonical NF-κB pathway and chemokines through the non-canonical pathway in LTβR-expressing stromal cells. Stromal expression of chemokines induces the upregulation of integrins (α4β1) on hematopoietic cells resulting in increased recruitment of LTα1β2-expressing cells, and increased signaling through stromal LTβR. RANKL signaling through RANK on the hematopoietic cell leads to activation of NF-κB, and further upregulation of LTα1β2.

Text mining of the figure suggests these Homo sapiens genes: CXCL12, CXCL9, VCAM1, CXCL6, TNFSF11, PF4, PPBP, CXCL5, CXCL14, TNFRSF11A, CXCL13, CXCL11, CXCL2, CXCL1, CXCL3, LTBR, NFKB1, CXCL8, CXCL10
